Organism: Homo sapiens

Complexes listed under this subunit:
1. [this subunit] [Guide2Pharma; PMID 11159842, 10854439]

Subunit: PTH2